Organism: Homo sapiens
Source: miRTarBase
Content: experimentally tested microRNA to target interactions; genes are those of the organism named

Weak evidence from HITS-CLIP, PMID 19536157 (3):
- CYBRD1 (cytochrome b reductase 1)
- MYLK (myosin light chain kinase)
- DGCR6L (DiGeorge syndrome critical region gene 6 like)

Weak evidence from HITS-CLIP, PMID 23313552 (9):
ALG10B AVL9 CDC73 EDEM3 MRPL10 MRPS30 PACS2 RGS9BP UMPS

Weak evidence from HITS-CLIP, PMID 23706177 (1):
ZNF738

Weak evidence from HITS-CLIP, PMID 23824327 (11):
ZNF629, MDN1, ENTPD5, GPM6B, CYTIP, HORMAD2, POU3F1, TLL1, ELP2, UTP15, MFSD6

Weak evidence from HITS-CLIP, PMID 27418678 (1):
- NSL1 (NSL1 component of MIS12 kinetochore complex)

Weak evidence from PAR-CLIP, PMID 20371350 (6):
- BTN2A2 (butyrophilin subfamily 2 member A2)
- FANCF (FA complementation group F)
- LBR (lamin B receptor)
- LSM4 (LSM4 homolog, U6 small nuclear RNA and mRNA degradation associated)
- SERBP1 (SERPINE1 mRNA binding protein 1)
- SERTAD2 (SERTA domain containing 2)

Weak evidence from PAR-CLIP, PMID 21572407 (11):
- AKAP8 (A-kinase anchoring protein 8)
- ARL8A (ARF like GTPase 8A)
- ATP13A3 (ATPase 13A3)
- CCDC83 (coiled-coil domain containing 83)
- DECR1 (2,4-dienoyl-CoA reductase 1)
- MOSMO (modulator of smoothened)
- PMAIP1 (phorbol-12-myristate-13-acetate-induced protein 1)
- RUFY2 (RUN and FYVE domain containing 2)
- TMEM101 (transmembrane protein 101)
- TMEM167A (transmembrane protein 167A)
- ZNF260 (zinc finger protein 260)

Weak evidence from PAR-CLIP, PMID 22012620 (3):
USP48, ZNF292, PLEKHG5

Weak evidence from PAR-CLIP, PMID 22100165 (9):
- ACTBL2 (actin beta like 2)
- ESD (esterase D)
- LIMD2 (LIM domain containing 2)
- MKRN2 (makorin ring finger protein 2)
- PARD6B (par-6 family cell polarity regulator beta)
- SERPINA4 (serpin family A member 4)
- SFRP1 (secreted frizzled related protein 1)
- ST6GAL2 (ST6 beta-galactoside alpha-2,6-sialyltransferase 2)
- TMT1A (thiol methyltransferase 1A)

Weak evidence from PAR-CLIP, PMID 22291592 (1):
- CD300LB (CD300 molecule like family member b)

Weak evidence from PAR-CLIP, PMID 23446348 (2):
- TLCD5 (TLC domain containing 5)
- PPWD1 (peptidylprolyl isomerase domain and WD repeat containing 1)

Weak evidence from PAR-CLIP, PMID 23592263 (16):
RAB2B, TMEM214, MICAL2, GXYLT2, KCTD15, ATG9A, RHOBTB3, HAAO, GRAP2, NACC1, TMPRSS5, PPP1R11, BCL7B, SHCBP1, SRPRB, COPA

Weak evidence from PAR-CLIP, PMID 23708386 (1):
- PTGS1 (prostaglandin-endoperoxide synthase 1)

Weak evidence from PAR-CLIP, PMID 24398324 (2):
MBD4, SQSTM1

Weak evidence from PAR-CLIP, PMID 26701625 (4):
- BRWD1 (bromodomain and WD repeat domain containing 1)
- KDM6B (lysine demethylase 6B)
- MPP2 (MAGUK p55 scaffold protein 2)
- WSB2 (WD repeat and SOCS box containing 2)

Weak evidence from PAR-CLIP, PMID 27292025 (3):
- GPRIN2 (G protein regulated inducer of neurite outgrowth 2)
- SLC10A3 (solute carrier family 10 member 3)
- MAN1C1 (mannosidase alpha class 1C member 1)

microRNA: hsa-miR-7153-5p
